energy-converting hydrogenase B subunit A
KEGG ortholog K14110
Symbol: ehbA

Functional classification
- KEGG Orthology (KO) > Not Included in Pathway or Brite > Unclassified: metabolism > Energy metabolism

Cross-references
- COG: COG1863

References
- Thauer RK et al. Methanogenic archaea: ecologically relevant differences in energy conservation. Nat Rev Microbiol 6:579-91 (2008) doi:10.1038/nrmicro1931
- Tersteegen A and Hedderich R. Methanobacterium thermoautotrophicum encodes two multisubunit membrane-bound [NiFe] hydrogenases. Transcription of the operons and sequence analysis of the deduced proteins. Eur J Biochem 264:930-43 (1999) doi:10.1046/j.1432-1327.1999.00692.x
- Anderson I et al. Genomic characterization of methanomicrobiales reveals three classes of methanogens. PLoS One 4:e5797 (2009) doi:10.1371/journal.pone.0005797
